Reaction: 5-phospho-alpha-D-ribose 1-diphosphate + Decaprenol phosphate + 2 H(+) = diphosphate + trans,octacis-Decaprenylphospho-beta-D-ribofuranose 5-phosphate
Mass and charge balanced.
Compounds:
- 5-phospho-alpha-D-ribose 1-diphosphate (MNXM1104453; chebi:58017), C5H8O14P3, charge -5, SMILES O=P([O-])([O-])OC[C@H]1O[C@H](OP(=O)([O-])OP(=O)([O-])[O-])[C@H](O)[C@@H]1O
- Decaprenol phosphate (MNXM1371454; keggC:C02970), C50H83O4P, charge 0, SMILES CC(C)=CCC/C(C)=C/CC/C(C)=C\CC/C(C)=C\CC/C(C)=C\CC/C(C)=C\CC/C(C)=C\CC/C(C)=C\CC/C(C)=C\CC/C(C)=C\COP(=O)(O)O
- H(+) (MNXM1; mnx:PROTON), H, charge 1, SMILES [H+]
- diphosphate (MNXM11; chebi:33019), HO7P2, charge -3, SMILES [H]OP(=O)([O-])OP(=O)([O-])[O-]
- trans,octacis-Decaprenylphospho-beta-D-ribofuranose 5-phosphate (MNXM1364644; keggC:C20352), C55H92O11P2, charge 0, SMILES CC(C)=CCC/C(C)=C/CC/C(C)=C\CC/C(C)=C\CC/C(C)=C\CC/C(C)=C\CC/C(C)=C\CC/C(C)=C\CC/C(C)=C\CC/C(C)=C\COP(=O)(O)O[C@@H]1O[C@H](COP(=O)(O)O)[C@@H](O)[C@H]1O

The same reaction in each source database:
- KEGG: Decaprenol phosphate + 5-Phospho-alpha-D-ribose 1-diphosphate <=> trans,octacis-Decaprenylphospho-beta-D-ribofuranose 5-phosphate + Diphosphate

Names: trans,octacis-decaprenylphospho-beta-D-ribofuranose 5-phosphate:diphosphate phospho-alpha-D-ribosyltransferase; decaprenyl-phosphate phosphoribosyltransferase
EC numbers: 2.4.2.45 (decaprenyl-phosphate phosphoribosyltransferase)
Source identifiers: KEGG R10095
MetaNetX MNXR198563
